Ap1s2 (MGI:MGI:1889383)
Organism: Mus musculus
Type: Gene Ontology causal activity model

Annotated activities:
- Ap1s2 acts causally upstream of or within visual learning [mutant phenotype: PMID 20203623]
- Ap1s2 acts causally upstream of or within fat cell differentiation [mutant phenotype: PMID 24928897]
- Ap1s2 acts causally upstream of or within neuromuscular process controlling balance [mutant phenotype: PMID 20203623]
- Ap1s2 acts causally upstream of or within adipose tissue development [mutant phenotype: PMID 24928897]
- Ap1s2 acts causally upstream of or within vesicle-mediated transport (occurs in adipocyte; primary input Sort1) [mutant phenotype: PMID 24928897]
- Ap1s2 acts causally upstream of or within synaptic vesicle recycling (occurs in hippocampus) [mutant phenotype: PMID 20203623]
- Ap1s2 has protein binding; input Sort1 [physical interaction: PMID 24928897]